oxidized-L-alpha-1-palmitoyl-2-arachidonoyl-sn-glycero-3-phosphorylcholine
organism not stated, Comparative Toxicogenomics Database, MeSH C472349

Interactions in context:
- oxidized-L-alpha-1-palmitoyl-2-arachidonoyl-sn-glycero-3-phosphorylcholine binds to and results in decreased activity of TLR2 protein (PMID 23500011)
